Organism: Latilactobacillus sakei subsp. sakei (strain 23K) (Lactobacillus sakei subsp. sakei)

Sub-pathway: UMP from uracil
Step 1 of 1: Uracil phosphoribosyltransferase, gene upp (LCA_1133), UniProt Q38WJ8, EC 2.4.2.9
  UMP + diphosphate = 5-phospho-alpha-D-ribose 1-diphosphate + uracil [RHEA:13017]
  Cofactors: Mg(2+)
  Regulation: Allosterically activated by GTP.
  Function: Catalyzes the conversion of uracil and 5-phospho-alpha-D-ribose 1-diphosphate (PRPP) to UMP and diphosphate.
  Evidence for the pathway: by sequence model

Sub-pathway: UMP from uridine
Step 1 of 1: Uridine kinase, gene udk (LCA_1373), UniProt Q38VV6, EC 2.7.1.48
  uridine + ATP = UMP + ADP + H(+) [RHEA:16825]
  cytidine + ATP = CMP + ADP + H(+) [RHEA:24674]
  Location: Cytoplasm
  Evidence for the pathway: by sequence model

Pathway: UMP biosynthesis via salvage pathway (pyrimidine metabolism) in Latilactobacillus sakei subsp. sakei (strain 23K) (Lactobacillus sakei subsp. sakei).
